Possible Homo sapiens genes, matched automatically to the figure's text: MTOR, HIF1A, MYC, TH

Caption: Metabolism plays an important role in T cell proliferation and differentiation and dysregulation of metabolism is often linked to autoimmune diseases. Upon activation, T cells primarily use aerobic glycolysis and produce lactate as a byproduct to support the biosynthetic precursors that are required for cellular proliferation. Increased lactate and abnormal glycolytic function are frequently observed in T cells from asthma and rheumatoid arthritis patients. During activation, T cells increase the expression of glutamine transporters and glutamate metabolism to support T cell proliferation and differentiation. Interestingly, increased levels of glutamate and glutamine are observed at the site of demyelination and axonal degeneration in MS patients. Mammalian target of rapamycin (mTOR) promotes activation and differentiation of the T effector cells, and down-regulates Treg differentiation. Also, the Akt-mTOR pathway act as a negative regulator of Treg cells. Activation of mTORC1 promotes glycolysis through hypoxia-induced factor 1α (HIF1 α), and dysregulation of mTOR is frequently observed in MS patients. These changes in metabolism provide a unique opportunity to target specific pathways for disease treatment purposes.
Paper: Nutrition and fasting mimicking diets in the prevention and treatment of autoimmune diseases and immunosenescence. In Young Choi, et al. Mol Cell Endocrinol. ;455:4-12. PMC5862044, F1
Pathway figure: Nutrition and fasting mimicking diets in the prevention and treatment of autoimmune diseases and immunosenescence
